iECSE_1348: Tyrosine metabolism
Organism: Escherichia coli SE11
1 reaction and 1 gene.

1. 2-oxo-hept-3-ene-1,7-dioate hydratase, EC 4.2.1.-
   2-Oxohept-3-ene-1,7-dioate + H2O -> 2,4-Dihydroxyhept-2-enedioate  (cytosol)
   Genes: ECSE_4625